AA467197 (MGI:MGI:3034182)
GO-CAM causal activity model. Organism: Mus musculus.

Annotated activities:
- Coxfa4l3 acts causally upstream of or within response to bacterium [expression pattern: PMID 23012479]
Other statements:
- Coxfa4l3 (located in mitochondrion) [high throughput direct assay: PMID 18614015]